Organism: Arabidopsis thaliana
Assembly: Heterooctamer

Components:
- LSM4 (Sm-like protein LSM4, UniProt F4K4E3), 1 copy
- LSM6B (Sm-like protein LSM36B, UniProt O22823), 1 copy
- LSM2 (Sm-like protein LSM2, UniProt Q1H595), 1 copy
- LSM1A (Sm-like protein LSM1A, UniProt Q945P8), 1 copy
- PAT1H2 (Protein PAT1 homolog 2, UniProt Q94C98), 1 copy
- LSM5 (Sm-like protein LSM5, UniProt Q9FKB0), 1 copy
- LSM3A (Sm-like protein LSM3A, UniProt Q9LMN4), 1 copy
- LSM7 (Sm-like protein LSM7, UniProt Q9SI54), 1 copy

Evidence: biological system reconstruction evidence based on inference from background scientific knowledge used in manual assertion (ECO:0005547)
References: PMID 25603932, PMID 23620288, PMID 23221597

Complex: LSM1-7-PAT1 complex, variant LSM1A-LSM3A-LSM6B-PAT1H2
Complex Portal accession: CPX-1400

A cytoplasmic complex essential for P-body formation and deadenylation-dependent decapping of mRNA thereby regulating mRNA decay and subsequent degradation by the 5-to-3-prime pathway. Loss of LMS1 subunits leads to a range of severe developmental abnormalities.

Properties: Based on data from mammalian and yeast orthologues the LSM1-7 ring forms first and subsequently binds Pat1 and the relevant mRNA. Arabidopsis has 2 loci for LSM1, LSM3 & LSM6 each and 3 for PAT1 resulting in a large range of variants.

Gene Ontology: P-body (GO:0000932); mRNA binding (GO:0003729); deadenylation-dependent decapping of nuclear-transcribed mRNA (GO:0000290); Lsm1-7-Pat1 complex (GO:1990726)